Folate Metabolism in Escherichia coli BW2952
Subsystem of iBWG_1329, a genome-scale metabolic model of Escherichia coli BW2952. It holds 9 reactions and 10 genes.

1. Glycolaldehyde dehydrogenase (GCALDD), EC 1.2.1.21
   Glycolaldehyde + H2O + NAD+ => Glycolate + 2 H+ + NADH  (cytosol)
   Genes: BWG_RS06880
   Rhea 20004, 20002; KEGG R01333; MetaNetX MNXR100060

2. Formate-tetrahydrofolate ligase (FTHFLi), EC 6.3.4.3
   ATP + Formate + 5,6,7,8-Tetrahydrofolate => 10-Formyltetrahydrofolate + ADP + Phosphate  (cytosol)
   Rhea 20221, 20223; KEGG R00943; MetaNetX MNXR99672

3. Formyltetrahydrofolate deformylase (FTHFD), EC 3.5.1.10
   10-Formyltetrahydrofolate + H2O => Formate + H+ + 5,6,7,8-Tetrahydrofolate  (cytosol)
   Genes: BWG_RS05860
   Rhea 19833, 19835; KEGG R00944; MetaNetX MNXR99669

4. Glycine Cleavage System (GLYCL), EC 1.4.4.2, 1.8.1.4, 2.1.2.10
   Glycine + NAD+ + 5,6,7,8-Tetrahydrofolate => CO2 + 5,10-Methylenetetrahydrofolate + NADH + Ammonium  (cytosol)
   Genes: BWG_RS14555 and BWG_RS14550 and gcvT [BWG_RS14560] and BWG_RS00590
   Rhea 27760, 27759; KEGG R01221; MetaNetX MNXR100330

5. Methylenetetrahydrofolate dehydrogenase (NADP) (MTHFD), EC 1.5.1.5
   5,10-Methylenetetrahydrofolate + NADP+ <=> 5,10-Methenyltetrahydrofolate + NADPH  (cytosol)
   Genes: BWG_RS02245
   Rhea 22814, 22813; KEGG R01220; MetaNetX MNXR101749

6. Methenyltetrahydrofolate cyclohydrolase (MTHFC), EC 3.5.4.9, 1.5.1.15
   H2O + 5,10-Methenyltetrahydrofolate <=> 10-Formyltetrahydrofolate + H+  (cytosol)
   Genes: BWG_RS02245
   Rhea 23701, 23700; KEGG R01655; MetaNetX MNXR101748

7. Tetrahydrofolate aminomethyltransferase (THFAT), EC 2.1.2.10
   H2O + 5,10-Methenyltetrahydrofolate => 5-Formyltetrahydrofolate + H+  (cytosol)
   Genes: BWG_RS12740
   Rhea 34770, 34769; KEGG R02300; MetaNetX MNXR99614

8. Aminomethyltransferase (FOMETRi), EC 2.1.2.10
   5-Formyltetrahydrofolate + H+ => H2O + 5,10-Methenyltetrahydrofolate  (cytosol)
   Genes: BWG_RS14590
   Rhea 34770, 34769; KEGG R02300; MetaNetX MNXR99614

9. 5,10-methylenetetrahydrofolate reductase (NADH) (MTHFR2), EC 1.5.1.20
   2 H+ + 5,10-Methylenetetrahydrofolate + NADH => 5-Methyltetrahydrofolate + NAD+  (cytosol)
   Genes: BWG_RS19940
   Rhea 19822, 19823; KEGG R07168; MetaNetX MNXR101751

Genes: BWG_RS14590, BWG_RS05860, BWG_RS06880, BWG_RS14555, BWG_RS14550, gcvT, BWG_RS00590, BWG_RS02245, BWG_RS19940, BWG_RS12740